trehalose biosynthesis I

Organisms with evidence: Escherichia coli str. K-12 substr. MG1655, Saccharomyces cerevisiae, Mycolicibacterium smegmatis, Helicoverpa armigera
Source: MetaCyc

Identifier: TRESYN-PWY
Synonyms: trehalose biosynthesis
Pathway class: Trehalose Biosynthesis
Linked pathways: α,α-trehalose -> trehalose degradation II (cytosolic)
Expected taxonomic range: Arthropoda; Bacteria; Fungi
Key reactions: trehalose-6-phosphate synthase

Steps:
1. UDP-α-D-glucose + D-glucopyranose 6-phosphate => α,α-trehalose 6-phosphate + UDP + H+ (EC 2.4.1.15; TREHALOSE6PSYN-RXN)
   enzyme: trehalose-6-phosphate synthase [Escherichia coli], encoded by otsA (b1896); activated by K+; located in cytosol
   enzyme: trehalose-6-phosphate synthase, gene not recorded; activated by Na+, K+; inhibited by α,α-trehalose (noncompetitive)
   enzyme: trehalose-6-phosphate synthase, gene not recorded
   enzyme: trehalose-6-phosphate synthase [Saccharomyces cerevisiae], encoded by TPS3 (YMR261C) + TSL1 (YML100W) + TPS2 (YDR074W) + TPS1 (YBR126C)
   enzyme: UDP-glucose:D-glucose-6-phosphate 1-α-D-glucosyltransferase, gene not recorded (protein trehalose-6-phosphate synthase monomer); activated by heparin
   enzyme: trehalose-6-phosphate synthase [Saccharomyces cerevisiae], encoded by TPS1 (YBR126C); activated by Zn2+, β-D-fructofuranose 6-phosphate, Mn2+; inhibited by phosphate
   enzyme: trehalose-6-phosphate synthase [Mycobacterium smegmatis], encoded by otsA; located in cytosol
   enzyme: trehalose-6-phosphate synthase [Helicoverpa armigera], encoded by TPS-1
2. α,α-trehalose 6-phosphate + H2O => α,α-trehalose + phosphate (EC 3.1.3.12; TREHALOSEPHOSPHA-RXN)
   enzyme: trehalose-6-phosphate phosphatase [Saccharomyces cerevisiae], encoded by TPS3 (YMR261C) + TSL1 (YML100W) + TPS2 (YDR074W) + TPS1 (YBR126C)
   enzyme: trehalose-6-phosphate phosphatase, gene not recorded
   enzyme: trehalose-6-phosphate phosphatase [Mycobacterium smegmatis], encoded by otsB (A0R529); activated by Mg2+ (allosteric); inhibited by diumycin, citrate (competitive), moenomycin; located in cytosol
   enzyme: trehalose-6-phosphate phosphatase [Escherichia coli], encoded by otsB (b1897); cofactors: Mg2+; located in cytosol
   enzyme: trehalose-6-phosphate phosphatase, gene not recorded (protein trehalose phosphatase); cofactors: Mg2+; inhibited by D-glucopyranose 6-phosphate (competitive), phosphate (competitive)
   enzyme: trehalose-6-phosphate phosphatase [Saccharomyces cerevisiae], encoded by TPS2 (YDR074W); cofactors: Mg2+; inhibited by β-D-fructofuranose 6-phosphate, fluoride, EDTA

Genes (7): otsA, TPS3, TSL1, TPS2, TPS1, TPS-1, otsB
